Curated chemical-gene interactions, Comparative Toxicogenomics Database
Organism: Canis lupus familiaris

Effects on cell and tissue processes:
- oxybutynin promotes the reaction [the compound results in increased regulation of blood pressure], in Blood Vessels (PMID 6510843)
- the compound results in increased regulation of blood pressure, in Blood Vessels (PMID 6510843)
- Cocaine inhibits the reaction [the compound results in increased vasoconstriction], in Ear, Arteries (PMID 1798978)
- Cocaine inhibits the reaction [the compound results in increased vasoconstriction], in Arteries (PMID 4170148)
- Imipramine inhibits the reaction [the compound results in increased vasoconstriction], in Ear, Arteries (PMID 2905902)
- Imipramine inhibits the reaction [the compound results in increased vasoconstriction], in Spleen, Arteries (PMID 10361886)
- Norepinephrine inhibits the reaction [Reserpine inhibits the reaction [the compound results in increased vasoconstriction]], in Splenic Artery (PMID 12823258)
- Reserpine inhibits the reaction [the compound results in increased vasoconstriction], in Splenic Artery (PMID 12823258)
- the compound affects the reaction [Acetaldehyde results in increased vasoconstriction], in Ear, Arteries (PMID 2905902)
- the compound results in increased vasoconstriction, in Splenic Artery (PMID 12823258)
- the compound results in increased vasoconstriction, in Ear, Arteries (PMID 1798978, 1807012, 2905902)
- the compound results in increased vasoconstriction, in Spleen, Arteries (PMID 10361886)
- the compound results in increased vasoconstriction, in Arteries (PMID 4170148)

Compound: Tyramine (MeSH D014439)
